# D3Z7D5
Organism: Mus musculus

Receptors in cell-cell communication lists:
A2APM2: listed by OmniPath ligrecextra; stimulation
Itga1 (Integrin alpha-1): listed by OmniPath ligrecextra; stimulation; PMID 32196115
Itga2 (Integrin alpha-2): listed by OmniPath ligrecextra; stimulation; PMID 32196115
Itgb1 (Integrin beta-1): listed by OmniPath ligrecextra; stimulation; PMID 32196115
Sdc1 (Syndecan-1): listed by OmniPath ligrecextra; stimulation
Sdc4 (Syndecan-4): listed by OmniPath ligrecextra; stimulation